# COL12A1
Organism: Homo sapiens
Identifier: Q99715
Protein name: Collagen alpha-1(XII) chain

Regulation collected from pathway and interaction resources:
AR (Androgen receptor) regulates transcription of COL12A1 [HTRIdb; PMID 20610535]
FOXP3 (Forkhead box protein P3) regulates transcription of COL12A1 [HTRIdb; PMID 20554955]
hsa-miR-101* targets the mRNA of COL12A1 [miRTarBase; PMID 32633566]
hsa-miR-15b targets the mRNA of COL12A1 [miRTarBase; PMID 34233716]
hsa-miR-26b-5p targets the mRNA of COL12A1 [miRTarBase; PMID 33027767]

Intercellular roles and location: ecm, extracellular, intracellular, ligand, secreted